(Gal)1 (GlcNAc)2 (LFuc)1 (Man)2
KEGG glycan G06443

[Properties]
Mass: 1057
Composition: (Gal)1 (GlcNAc)2 (LFuc)1 (Man)2

[Cross-references]
CCSD
GlyTouCan: G99510WI
JCGGDB: JCGG-STR012476
